Organism: Aspergillus brasiliensis CBS 101740
Core enzymes: PKS-NRPS

Genes, in cluster order
- pstA (ASPBRDRAFT_189074; OJJ66272.1): FMN-dependent dehydrogenase PstA
- pstB (ASPBRDRAFT_429090; OJJ66273.1): hypothetical protein PstB
- pstC (ASPBRDRAFT_201176; OJJ66274.1): FAD-dependent monooxygenase PstC
- pstD (ASPBRDRAFT_211676; OJJ66275.1): polyketide synthase-nonribosomal peptide synthetase PstD
- pstE (ASPBRDRAFT_164044; OJJ66276.1): hypothetical protein PstE
- pstF (ASPBRDRAFT_49167; OJJ66278.1): hydrolase PstF
- pstG (ASPBRDRAFT_138342; OJJ66279.1): aldo-keto reductase PstG
- pstH (ASPBRDRAFT_49169; OJJ66280.1): CoA ligase PstH
- pstI (ASPBRDRAFT_138529; OJJ66281.1): transcription factor PstI
- pstJ (ASPBRDRAFT_138423; OJJ66282.1): major facilitator superfamily transporter PstJ
- pstK (ASPBRDRAFT_164061; OJJ66283.1): EthD domain-containing protein PstK
- pstL (ASPBRDRAFT_201185; OJJ66284.1): cytochrome P450 monooxygenase PstL
- pstM (ASPBRDRAFT_35316; OJJ66285.1): amidohydrolase PstM
- pstN (ASPBRDRAFT_138510; OJJ66286.1): amidotransferase PstN
- pstO (ASPBRDRAFT_49174; OJJ66287.1): peptidase PstO

References: PMID 36879060, doi:10.1038/s41589-023-01276-8

The cluster makes pestalamide (FunBGCs FBGC00654).